FZD4: innate immunity interactions
Curated in InnateDB. Organism: Homo sapiens.

- NDP interacts with FZD4 (physical association). competition binding, fibroblast, kidney, PMID 21856951; imaging technique, PMID 17955262; affinity chromatography technology, PMID 15035989
- TSKU interacts with FZD4 (physical association). coimmunoprecipitation, fibroblast, kidney, PMID 21856951
- WNT2B interacts with FZD4 (physical association). competition binding, fibroblast, kidney, PMID 21856951